CoREST-HDAC2 complex

Organism: Homo sapiens

Subunits:
Histone deacetylase 2 (HDAC2, UniProt Q92769), EC 3.5.1.98. Forms transcriptional repressor complexes by associating with MAD, SIN3, YY1 and N-COR. Interacts in the late S-phase of DNA-replication with DNMT1 in the other transcriptional repressor complex composed of DNMT1, DMAP1, PCNA, CAF1. Deacetylates TSHZ3 and regulates its transcriptional repressor activity
REST corepressor 1 (RCOR1, UniProt Q9UKL0). Essential component of the BHC complex, a corepressor complex that represses transcription of neuron-specific genes in non-neuronal cells. The BHC complex is recruited at RE1/NRSE sites by REST and acts by deacetylating and demethylating specific sites on histones, thereby acting as a chromatin modifier. In the BHC complex, it serves as a molecular beacon for the recruitment of molecular machinery, including MeCP2 and SUV39H1, that imposes silencing across a chromosomal interval. Plays a central role in demethylation of Lys-4 of histone H3 by promoting demethylase activity of KDM1A on core histones and nucleosomal substrates. It also protects KDM1A from the proteasome. Component of a RCOR/GFI/KDM1A/HDAC complex that suppresses, via histone deacetylase (HDAC) recruitment, a number of genes implicated in multilineage blood cell development and controls hematopoietic differentiation.